# CASP8
Type: protein
Organism: Homo sapiens
Identifier: Q14790
Protein name: Caspase-8

Curated causal relations that act on it:
- M (Membrane protein, Severe acute respiratory syndrome-related coronavirus) up-regulates the activity of CASP8 (indirect).
  Evidence (PMID 25271362; Homo sapiens): Taken together, our results demonstrated that expression of M-protein causes activation of both caspases 8 and 9 via the PKB/Akt signalling cascades.
- FADD (FAS-associated death domain protein) up-regulates the activity of CASP8 by binding.
  Evidence (PMID 11717445; Homo sapiens): Fadd recruits caspase-8 through homotypic interactions of death-effector domains (deds), leading to caspase-8 activation and apoptosis. In turn, fadd recruits the zymogen form of the apoptosis-initiating protease caspase-8, through homophilic interaction of death effector domains.
- RIPK1 (Receptor-interacting serine/threonine-protein kinase 1) up-regulates the activity of CASP8 by binding.
  Evidence (PMID 12887920; Homo sapiens): Tradd and rip1 associate with fadd and caspase-8, forming a cytoplasmic complex
  Evidence (PMID 21525013; Homo sapiens): Degradation of ciaps triggers the release of receptor interacting protein kinase (ripk1) from tnf receptor i (tnfr1) to form a caspase-8 activating complex
- TRADD (Tumor necrosis factor receptor type 1-associated DEATH domain protein) up-regulates the activity of CASP8 by binding.
  Evidence (PMID 14585074; Homo sapiens): Tradd recruits caspase-8
- CASP6 (Caspase-6) up-regulates CASP8 by cleavage.
  Evidence (PMID 11455969; Homo sapiens): This pathway can either be ampli?ed By caspase- 8-mediated cleavage of bid and by the downstream, caspase-6- mediated cleavage of caspase-8.
- Caspase 6 complex (complex: CASP6) up-regulates CASP8 by cleavage.
  Evidence (PMID 11455969; Homo sapiens): This pathway can either be ampli?ed By caspase- 8-mediated cleavage of bid and by the downstream, caspase-6- mediated cleavage of caspase-8.
- PTPN6 (Tyrosine-protein phosphatase non-receptor type 6) up-regulates the activity of CASP8 by dephosphorylation at Tyr380 (TDSEEQPyLEMDLSS), Tyr448 (TILTEVNyEVSNKDD).
  Evidence (PMID 18086677; Homo sapiens): Caspase-8 is tyrosine-phosphorylated in freshly isolated neutrophils but spontaneously dephosphorylates in culture, in association with the progression of constitutive apoptosis. Phosphorylation of caspase-8 on Tyr-310 facilitates its interaction with the Src-homology domain 2 containing tyrosine phosphatase-1 (SHP-1) and enables SHP-1 to dephosphorylate caspase-8, permitting apoptosis to proceed. The non-receptor tyrosine kinase, Lyn, can phosphorylate caspase-8 on Tyr-397 and Tyr-465, rendering it resistant to activational cleavage and inhibiting apoptosis. Exposure to lipopolysaccharide reduces SHP-1 activity and binding to caspase-8, caspase-8 activity, and rates of spontaneous apoptosis.
- PLK3 (Serine/threonine-protein kinase PLK3) up-regulates the activity of CASP8 by phosphorylation at Thr273 (DAGALTTtFEELHFE).
  Evidence (PMID 27325299): Furthermore, we identify caspase-8 as a new substrate for Plk3. Phosphorylation occurs on T273 and results in stimulation of caspase-8 proapoptotic function.
- MAVS (Mitochondrial antiviral-signaling protein) up-regulates CASP8 by relocalization.
  Evidence (PMID 16406812; Homo sapiens): Another protein suggested to play a role in caspase-8 translocation to mitochondria is the mitochondrial membrane protein cardif
- BFAR (Bifunctional apoptosis regulator) down-regulates CASP8 by binding.
  Evidence (PMID 11733517; Homo sapiens, MCF-7 cell): We also demonstrate that the mitochondrial protein bar, which has been shown to simultaneously bind caspase-8 and bcl-2
- CFLAR (CASP8 and FADD-like apoptosis regulator) down-regulates the activity of CASP8 by binding.
  Evidence (PMID 9794838; Homo sapiens): Flip can be incorporated into the disc complex and blocks processing and activation of pro-caspase8
  Evidence (PMID 14585074; Homo sapiens): Flip can be incorporated into the disc complex and blocks processing and activation of pro-caspase8
- CDK1 (Cyclin-dependent kinase 1) down-regulates CASP8 by phosphorylation at Ser387 (YLEMDLSsPQTRYIP); acting in CyclinB/CDK1.
  Evidence (PMID 20937773; Homo sapiens, breast): In this study, we demonstrate that procaspase-8 is phosphorylated in mitotic cells by cdk1na interference-mediated silencing of cyclin b1 or treatment with the cdk1 inhibitor ro-3306 enhances the fas-mediated activation and processing of procaspase-8 in mitotic cells/cyclin b1 on ser-387
- CyclinB/CDK1 (complex: CDK1, CCNB1) down-regulates CASP8 by phosphorylation at Ser387 (YLEMDLSsPQTRYIP).
  Evidence (PMID 20937773; Homo sapiens, breast): In this study, we demonstrate that procaspase-8 is phosphorylated in mitotic cells by cdk1na interference-mediated silencing of cyclin b1 or treatment with the cdk1 inhibitor ro-3306 enhances the fas-mediated activation and processing of procaspase-8 in mitotic cells/cyclin b1 on ser-387
- ERK1/2 (protein family: MAPK3, MAPK1) down-regulates CASP8 by phosphorylation at Ser387 (YLEMDLSsPQTRYIP).
  Evidence (PMID 24342355; Homo sapiens, breast): We demonstrate that perk 1/2 can phosphorylate pro-caspase-8 at s387 by knocking-down the endogenous pro-caspase-8 using rnai and replacing it with its non-phosphorylatable counterpart (s387a), a significant increase in caspase-8 activity
- Gbeta (protein family: GNB5, GNB3, GNB1, GNB2, GNB4) down-regulates CASP8 by phosphorylation.
  Evidence (PMID 24342355; Homo sapiens, breast; inferred from 70% family members): We demonstrate that perk 1/2 can phosphorylate pro-caspase-8 at s387 by knocking-down the endogenous pro-caspase-8 using rnai and replacing it with its non-phosphorylatable counterpart (s387a), a significant increase in caspase-8 activity
- LYN (Tyrosine-protein kinase Lyn) down-regulates the activity of CASP8 by phosphorylation at Tyr380 (TDSEEQPyLEMDLSS), Tyr448 (TILTEVNyEVSNKDD).
  Evidence (PMID 18086677): The non-receptor tyrosine kinase, Lyn, can phosphorylate caspase-8 on Tyr-397 and Tyr-465, rendering it resistant to activational cleavage and inhibiting apoptosis.
- MAPK1 (Mitogen-activated protein kinase 1) down-regulates CASP8 by phosphorylation at Ser387 (YLEMDLSsPQTRYIP).
  Evidence (PMID 24342355; Homo sapiens, breast): We demonstrate that perk 1/2 can phosphorylate pro-caspase-8 at s387 by knocking-down the endogenous pro-caspase-8 using rnai and replacing it with its non-phosphorylatable counterpart (s387a), a significant increase in caspase-8 activity
- MAPK14 (Mitogen-activated protein kinase 14) down-regulates CASP8 by phosphorylation at Ser347 (FTGLKCPsLAGKPKV).
  Evidence (PMID 14970175; Homo sapiens, neutrophil): P38-mapk can directly phosphorylate and inhibit the activities of caspase-8
- MAPK3 (Mitogen-activated protein kinase 3) down-regulates CASP8 by phosphorylation at Ser387 (YLEMDLSsPQTRYIP).
  Evidence (PMID 24342355; Homo sapiens, breast): We demonstrate that perk 1/2 can phosphorylate pro-caspase-8 at s387 by knocking-down the endogenous pro-caspase-8 using rnai and replacing it with its non-phosphorylatable counterpart (s387a), a significant increase in caspase-8 activity
- PLK1 (Serine/threonine-protein kinase PLK1) destabilizes CASP8 by phosphorylation at Ser305 (IYQLMDHsNMDCFIC); target modified by phosphorylation:Ser387.
  Evidence (PMID 24484936): By phosphorylating S387 in procaspase-8 Cdk1/cyclin B1 generates a phospho-epitope for the binding of the PBD of Plk1. Subsequently, S305 in procaspase-8 is phosphorylated by Plk1 during mitosis. Using an RNAi-based strategy we could demonstrate that the extrinsic cell death is increased upon Fas-stimulation when endogenous caspase-8 is replaced by a mutant (S305A) mimicking the non-phosphorylated form. Together, our data show that sequential phosphorylation by Cdk1/cyclin B1 and Plk1 decreases the sensitivity of cells toward stimuli of the extrinsic pathway during mitosis.
- RPS6KA3 (Ribosomal protein S6 kinase alpha-3) destabilizes CASP8 by phosphorylation at Thr263 (SIRDRNGtHLDAGAL).
  Evidence (PMID 21183680): The ribosomal S6 kinase 2 (RSK2) is a member of the p90 ribosomal S6 kinase (p90RSK) family of proteins and plays a critical role in proliferation, cell cycle, and cell transformation. Here, we report that RSK2 phosphorylates caspase-8, and Thr-263 was identified as a novel caspase-8 phosphorylation site. In addition, we showed that EGF induces caspase-8 ubiquitination and degradation through the proteasome pathway, and phosphorylation of Thr-263 is associated with caspase-8 stability.
- SRC (Proto-oncogene tyrosine-protein kinase Src) down-regulates CASP8 by phosphorylation at Tyr380 (TDSEEQPyLEMDLSS).
  Evidence (PMID 16619028; Homo sapiens): Src kinase phosphorylates caspase-8 on tyr380: a novel mechanism of apoptosis suppressionwe identified caspase-8 as a new substrate for src kinase. Phosphorylation occurs on tyr380, situated in the linker region between the large and the small subunits of human procaspase-8, and results in downregulation of caspase-8 proapoptotic function
- HECTD3 (E3 ubiquitin-protein ligase HECTD3) down-regulates the activity of CASP8 by polyubiquitination at Lys231 (KVYQMKSkPRGYCLI).
  Evidence (PMID 24287696; Homo sapiens, HEK-293 cell): HECTD3, a new E3 ubiquitin ligase, interacts with caspase-8 death effector domains and ubiquitinates caspase-8 with K63-linked polyubiquitin chains that do not target caspase-8 for degradation but decrease the caspase-8 activation. HECTD3 ubiquitinates caspase-8 with K63-linked polyubiquitin chains at K215.